Type: protein
Organism: Homo sapiens

Targets:
[this protein] up-regulates ALPL (indirect). PMID 19175684
[this protein] up-regulates ACVRL1 by binding. PMID 17068149

Regulator: GDF2
Identifier: Q9UK05
Protein name: Growth/differentiation factor 2